Organism: Psychromonadaceae/Aeromonadales
Source: RegPrecise 3
Regulator type: Transcription factor
Regulation mode: repressor
Genomes: Moritella sp. PE36 (3 genes); Psychromonas sp. CNPT3 (4 genes); Psychromonas ingrahamii 37 (4 genes); Aeromonas hydrophila subsp. hydrophila ATCC 7966 (4 genes); Aeromonas salmonicida subsp. salmonicida A449 (4 genes); Tolumonas auensis DSM 9187 (4 genes)
Most common sites: ATTGGTAATACCAAT, AGTGGTAAGACCAAT, ATTGGTCATACCATT, ATTGGTCTTACCTTT, AATGGTAATACCAAT, ATTGGTCTGACCAAT

Regulated gene orthologs, most conserved first:
- pdhR (Transcriptional repressor for pyruvate dehydrogenase complex): 6 of 6 genomes (PE36_00409, PCNPT3_04354, Ping_2928, AHA_3864, ASA_0418, Tola_2577)
- aceE (Pyruvate dehydrogenase E1 component (EC 1.2.4.1)): 6 of 6 genomes (PE36_00414, PCNPT3_04359, Ping_2927, AHA_3863, ASA_0419, Tola_2576)
- aceF (Dihydrolipoamide acetyltransferase component of pyruvate dehydrogenase complex (EC 2.3.1.12)): 6 of 6 genomes (PE36_00419, PCNPT3_04364, Ping_2926, AHA_3862, ASA_0420, Tola_2575)
- lpdA (Dihydrolipoamide dehydrogenase (EC 1.8.1.4) / Dihydrolipoamide dehydrogenase of pyruvate dehydrogenase complex (EC 1.8.1.4)): 5 of 6 genomes (PCNPT3_04369, Ping_2925, AHA_3861, ASA_0421, Tola_2574)

Regulog: PdhR - Psychromonadaceae/Aeromonadales
Biological process: Pyruvate metabolism
Effector: Pyruvate
Regulator family: GntR/Others
